Drug: Aplaviroc hydrochloride (USAN)
KEGG drug D06557

Properties
- Formula: C33H43N3O6. HCl
- Exact mass: 613.2919
- Mol weight: 614.17

Efficacy
- Antiviral, CCR5 antagonist

Targets
- CCR5 (CD195)

Pathways of the targets
- Viral life cycle - HIV-1 (hsa03250)
- Cytokine-cytokine receptor interaction (hsa04060)
- Viral protein interaction with cytokine and cytokine receptor (hsa04061)
- Chemokine signaling pathway (hsa04062)
- Endocytosis (hsa04144)

Classification
- Target-based classification of drugs > Cytokines and receptors > Cytokine receptors > Chemokine receptors > CCR5 (CD195)
- Antimicrobials > Antivirals > Entry, fusion or uncoating inhibitor > CCR5 antagonist

Comment
- Treatment of HIV infection

Cross-references
- CAS: 461023-63-2
- PubChem: 47208213
- LigandBox: D06557
